Organism: Deinococcus radiodurans (strain ATCC 13939 / DSM 20539 / JCM 16871 / CCUG 27074 / LMG 4051 / NBRC 15346 / NCIMB 9279 / VKM B-1422 / R1)

Sub-pathway: CTP from cytidine
Step 1 of 3: Uridine kinase, gene udk (DR_0159), UniProt Q9RXZ5, EC 2.7.1.48
  uridine + ATP = UMP + ADP + H(+) [RHEA:16825]
  cytidine + ATP = CMP + ADP + H(+) [RHEA:24674]
  Location: Cytoplasm
  Evidence for the pathway: by sequence model

Pathway: CTP biosynthesis via salvage pathway (pyrimidine metabolism) in Deinococcus radiodurans (strain ATCC 13939 / DSM 20539 / JCM 16871 / CCUG 27074 / LMG 4051 / NBRC 15346 / NCIMB 9279 / VKM B-1422 / R1).
